SMD3 (SGD:S000004137)
Organism: Saccharomyces cerevisiae S288C
Type: Gene Ontology causal activity model

Annotated activities:
- SMD3 has mRNA binding; input NAM8; input SMD1; input SNP1; input SNU56; input STO1; input YHC1 [PMID 10072386]
- SMD3 acts in mRNA splicing, via spliceosome [PMID 10072386]
Other statements:
- SMD3 (part of U1 snRNP) [PMID 9012791]
- SMD3 (part of U2-type prespliceosome) [PMID 16618970]
- SMD3 (part of U4/U6 x U5 tri-snRNP complex) [PMID 10377396]
- SMD3 (part of U5 snRNP) [PMID 11720285]
- SMD3 (part of commitment complex) [PMID 10072386]